Pathway figure: Schematic summary of a proposed model of pituitary adaptation for a late-pregnancy IMH-like phenotype
Paper: Third-trimester estradiol is associated with isolated maternal hypothyroxinemia and attenuated TSH–FT4 coupling: evidence from rats and human astrocytes. Yajing Xu, et al. Front Endocrinol (Lausanne). 2026 Apr 30;17(NA). PMC13171308, F5

Caption: Schematic summary of a proposed model of pituitary adaptation for a late-pregnancy IMH-like phenotype. This schematic summarizes the direction of the observed changes and the proposed biological relationships derived from the present clinical, animal, and cell data. The proposed relationships were not directly assessed in the clinical cohort and should not be interpreted as evidence of a validated human pituitary mechanism. Arrows “↑” and “↓” indicate an increase/upregulation or decrease/downregulation, respectively. “↔” indicates no significant change or values remaining within the reference range. “→” indicates a directional pathway or transformation. “—|” and “X” indicate inhibition, antagonism, or blockade of a pathway. Color coding: magenta, E2; dark blue, FT4/T4; orange, TSH; green, T3. Dark red highlights the E2-activated cascade, including E2–ER signaling and downstream Dio2/DIO2 and Oatp1c1/OATP1C1-related processes. Dio2/DIO2, type II deiodinase; Dio3/DIO3, type III deiodinase; E2, estradiol; ER, estrogen receptor; EUT, euthyroid controls; FT4, free thyroxine; GA, gestational age; GD, gestational day; ICI, ICI 182,780; IMH, isolated maternal hypothyroxinemia; Oatp1c1/OATP1C1, organic anion transporting polypeptide 1c1; OR, odds ratio; OVX, ovariectomized; T3, triiodothyronine; T4, thyroxine; TR, thyroid hormone receptor; TSH, thyroid-stimulating hormone; TSHβ, thyroid-stimulating hormone beta subunit. Created using BioRender.com
